OptFlux repository model iMA789: Exchange and demand reactions
Organism: an organism that the file does not name
116 reactions.

Boundary reactions, extra_organism, both ways: H H1; DALA; ACAL; AC; ACT; AD; ADN; AKG; ALA; AN; ARG; ORN; ASN; ASP; CDA; CELB; CHOLINE; CIT; SUCC; CITR; CO2; CYS; CYTD; CYTS; DA; DAPIM; DARABINOSE; DARABITOL; DC; DG; DGLYCERATE; Na NA1; DIN; DLYXOSE; DSER; DT; DU; ETH; FAN; FE; FOR; FRU; FUM; GABA; GL3P; PI; GLAC; GLAM; GLC; GL; GLN; GLT; GLUC; GLYCOLATE; GLY; GN; GSN; HIS; HMP; HXMP; HYXN; ILE; INDOLE; INS; KDG; K; LAC; LACTOSE; LARABINOSE; LEU; LLAC; LLYXOSE; LYS; CADA; MAL; MAN; MANNITOL; MELI; MET; MLT; NAC; NH3; NO2; NO3; O2; PAC; PHE; PRO; PROPANOATE; PYR; PYRAPCP; RIB; RMN; SALICIN; SER; SLF; SOT; SPERMIDINE; SUCROSE; T3; TARTRATE; THR; THYMINE; TRE; TRP; TYR; UDPNAG; URA; UREA; UP; URI; VAL; WATER; XAN; XYL; XYLITOL.